Possible Homo sapiens genes, matched automatically to the figure's text: NPR3, NPR1

Caption: SA metabolism and signaling in plants. SA is synthesized via two routes, the isochorismate pathway or the phenylalanine ammonia-lyase pathway, which both start with chorismate. SA conversions include SA glycosylation, methylation, hydroxylation, and amino-acid conjugation. SA signaling depends on the interaction of SA receptor NPR1 with TGA transcription factors and histone acetyltransferases. SA, salicylic acid; ICS1, isochorismate synthase 1; EDS5, ENHANCED DISEASE SUSCEPTIBILITY 5; PBS3, avrPphB Susceptible 3; EPS1, Enhanced Pseudomonas Susceptibility 1; IC-9-Glu, isochorismate-9-glutamate; CM1, chorismate mutase 1; PPA-ATs, prephenate aminotransferases; PDT, prephenate dehydratase; PPY-AT, phenylpyruvate aminotransferase; ADT, arogenate dehydratase; PAL, phenylalanine ammonia-lyase; AIM1, Abnormal Inflorescence Meristem 1; TCA-2-OH, trans-cinnamic acid 2-hydroxylase; BA2H, benzoic acid 2-hydroxylase; UGT74F1/74F2/76B1/71C3, UDP-glucosyltransferases 74F1, 74F2, 76B1 and 71C3; S5H, SA-5 hydroxylase; S3H, SA-3 hydroxylase; DLO2, DMR6-LIKE OXYGENASE 2; GH3.5, Gretchen Hagen 3.5; BSMT1, benzoic acid/salicylic acid methyltransferase; SAG, salicylic acid 2-O-β-D-glucose; SGE, salicylic acid glucose ester; 2,3/2,5-DHBA, 2,3/2,5-dihydroxybenzoic acid; SA-Asp, salicyloyl-L-aspartate; MeSA, methyl salicylate; MeSAG, methyl salicylate O-β-glucoside; NPR1/3/4, NONEXPRESSOR OF PATHOGENESIS RELATED GENES 1/3/4; HACs, histone acetyltransferases; TGA, TGACG SEQUENCE-SPECIFIC BINDING PROTEIN.
Paper: Salicylic Acid in Root Growth and Development. Zulfira Z. Bagautdinova, et al. Int J Mol Sci. 2022 Feb;23(4):2228. PMC8875895, F1
Pathway figure: Salicylic Acid in Root Growth and Development
